Equation: 6-hydroxynicotinate + NADH + O2 + 2 H(+) = 2,5-dihydroxypyridine + CO2 + NAD(+) + H2O
Left side:
- 6-hydroxynicotinate [6-hydroxynicotinate(1−)]: CHEBI:57664; formula C6H4NO3, charge -1; SMILES O=C([O-])c1ccc(O)nc1
- NADH [NADH(2−)]: CHEBI:57945; formula C21H27N7O14P2, charge -2; SMILES NC(=O)C1=CN([C@@H]2O[C@H](COP(=O)([O-])OP(=O)([O-])OC[C@H]3O[C@@H](n4cnc5c(N)ncnc54)[C@H](O)[C@@H]3O)[C@@H](O)[C@H]2O)C=CC1
- O2 [dioxygen]: CHEBI:15379; formula O2, charge 0; SMILES O=O
- 2 x H(+) [hydron]: CHEBI:15378; formula H, charge 1; SMILES [H+]
Right side:
- 2,5-dihydroxypyridine [pyridine-2,5-diol]: CHEBI:16364; formula C5H5NO2, charge 0; SMILES Oc1ccc(O)nc1
- CO2 [carbon dioxide]: CHEBI:16526; formula CO2, charge 0; SMILES O=C=O
- NAD(+) [NAD(1−)]: CHEBI:57540; formula C21H26N7O14P2, charge -1; SMILES NC(=O)c1ccc[n+]([C@@H]2O[C@H](COP(=O)([O-])OP(=O)([O-])OC[C@H]3O[C@@H](n4cnc5c(N)ncnc54)[C@H](O)[C@@H]3O)[C@@H](O)[C@H]2O)c1
- H2O [water]: CHEBI:15377; formula H2O, charge 0; SMILES O
Reaction SMILES (left to right): O=C([O-])C1=CC=C(O)N=C1.NC(=O)C1=CN([C@@H]2O[C@H](COP(=O)([O-])OP(=O)([O-])OC[C@H]3O[C@@H](N4C=NC5=C4N=CN=C5N)[C@H](O)[C@@H]3O)[C@@H](O)[C@H]2O)C=CC1.O=O.[H+].[H+]>>OC1=CN=C(O)C=C1.O=C=O.NC(=O)C1=CC=C[N+]([C@@H]2O[C@H](COP(=O)([O-])OP(=O)([O-])OC[C@H]3O[C@@H](N4C=NC5=C4N=CN=C5N)[C@H](O)[C@@H]3O)[C@@H](O)[C@H]2O)=C1.[H]O[H]
Status: approved, chemically balanced.

Enzymes curated in Swiss-Prot (3 proteins, 3 organisms):
- Bordetella bronchiseptica (strain ATCC BAA-588 / NCTC 13252 / RB50) (Alcaligenes bronchisepticus): nicC (A0A0H3LKL4; experimental; PMID:30810301)
- Pseudomonas fluorescens: nicC (P86491; experimental; PMID:10091591)
- Pseudomonas putida (strain ATCC 47054 / DSM 6125 / CFBP 8728 / NCIMB 11950 / KT2440): nicC (Q88FY2; experimental; PMID:18678916, PMID:27218267)

Literature: PMID:10091591, PMID:18678916

Enzyme classification: EC 1.14.13.114, 6-hydroxynicotinate 3-monooxygenase
Gene Ontology function: GO:0043731 6-hydroxynicotinate 3-monooxygenase activity
Cross-references: MetaCyc RXN-7573; KEGG R08764
Rhea entry RHEA:27333.
